A drug

## Properties
* Component: Cyperus rhizome, Bupleurum root, Lycium bark, Peony root, Anemarrhena rhizome, Citrus unshiu peel, Japanese angelica root, Ophiopogon tuber, Atractylodes rhizome, Poria sclerotium, Fritillaria bulb, Glycyrrhiza, Peppermint

## Efficacy
* Antitussive, Expectorant

The drug described above: Jiinshihoto
KEGG drug D06971

## Classification
* Therapeutic category of drugs in Japan > 5  Crude drugs and Chinese medicine formulations > 52  Traditional Chinese medicines > 520  Traditional Chinese medicines > 5200  Traditional Chinese medicines
* Classification of Japanese OTC drugs > Kampo preparations > 78 Kampo formulas (210 formulas)
* Risk category of Japanese OTC drugs > Second-class OTC drugs > TCM formulas > Jiinshihoto
* Traditional Chinese Medicine in Japan > Formulas > Formulas for clearing heat > Formulas for clearing heat
* Traditional Chinese Medicine in Japan > Formulas > Formulas for replenishing Ying > Formulas for replenishing Ying
* Traditional Chinese Medicine in Japan > Formulas > Formulas for dampness > Cough suppressant and expectorant formulas

## Comment
* Therapeutic category: 5200
* Product: D06971<JP>

## Cross-references
* PubChem: 51091313
